CDC42 (SGD:S000004219)
GO-CAM causal activity model. Organism: Saccharomyces cerevisiae S288C.

Annotated activities:
- CDC42 has GTPase activity [PMID 11591390]
- CDC42 acts in conjugation with cellular fusion [PMID 22323294]
- CDC42 acts in positive regulation of pseudohyphal growth [PMID 8643578]
- CDC42 acts in budding cell apical bud growth [PMID 10066831]
- CDC42 acts in Rho protein signal transduction [PMID 1904541]
- CDC42 acts in invasive growth in response to glucose limitation [PMID 10066831]
- CDC42 acts in establishment of cell polarity [PMID 23468594]
- CDC42 acts in regulation of exocyst localization [PMID 11595741]
- CDC42 acts in budding cell isotropic bud growth [PMID 10066831]
- CDC42 acts in positive regulation of exocytosis [PMID 11595741, PMID 19955214]
- CDC42 acts in regulation of vacuole fusion, non-autophagic [PMID 11598008]
- CDC42 acts in septin ring organization [PMID 14517318, PMID 16371506]
- CDC42 acts in regulation of exit from mitosis [PMID 12234925]
- CDC42 has protein binding; input GIC1 [PMID 9367979, PMID 9367980]
- CDC42 has protein binding; input GIC2 [PMID 9367979, PMID 9367980]
Other statements:
- CDC42 (located in cell periphery) [PMID 26928762]
- CDC42 (located in cellular bud neck) [PMID 12455994]
- CDC42 (located in cellular bud tip) [PMID 12455994]
- CDC42 (located in cellular bud tip) [PMID 8167411]
- CDC42 (located in fungal-type vacuole membrane) [PMID 11598008]
- CDC42 (located in fungal-type vacuole membrane) [PMID 12455994]
- CDC42 (located in fungal-type vacuole membrane) [PMID 26928762]
- CDC42 (located in incipient cellular bud site) [PMID 12455994]
- CDC42 (located in incipient cellular bud site) [PMID 8167411]
- CDC42 (located in mating projection tip) [PMID 22832273]
- CDC42 (located in mating projection tip) [PMID 8167411]
- CDC42 (located in nuclear membrane) [PMID 12455994]
- CDC42 (located in plasma membrane) [PMID 12455994]
- CDC42 (located in plasma membrane) [PMID 8167411]
- CDC42 (located in septin ring) [PMID 23906065]